Hsp90b1 (MGI:MGI:98817)
Organism: Mus musculus
Type: Gene Ontology causal activity model

Annotated activities:
- Hsp90b1 has low-density lipoprotein particle receptor binding [sequence orthology: PMID 15082773]
- Hsp90b1 acts causally upstream of or within cellular response to ATP [sequence orthology: PMID 19000834]
- Hsp90b1 acts causally upstream of or within actin rod assembly [sequence orthology: PMID 19000834]
- Hsp90b1 has protein binding; input Rabl2; occurs in testis [physical interaction: PMID 23055941]
- Hsp90b1 has protein phosphatase binding [sequence orthology: PMID 19000834]
- Hsp90b1 has protein phosphatase inhibitor activity [sequence orthology: PMID 19000834]
Other statements:
- Hsp90b1 (located in endoplasmic reticulum) [sequence orthology: PMID 30188326]
- Hsp90b1 (located in plasma membrane (part of sperm)) [direct assay: PMID 15252132]